A KEGG ortholog group

Diseases
  Citrullinemia (H00185)
  Early infantile epileptic encephalopathy (H00606)
  Global cerebral hypomyelination (H01305)
  Primary hyperammonemia (Urea cycle disorders) (H01398)

Functional classification
  KEGG Orthology (KO) > Brite Hierarchies > Protein families: signaling and cellular processes > Transporters
  Transporters > Solute carrier family (SLC) > SLC25: Mitochondrial carrier

Name of this ortholog: solute carrier family 25 (mitochondrial aspartate/glutamate transporter), member 12/13
KEGG ortholog K15105
Symbol: SLC25A12_13, AGC

Genes in model organisms
  Homo sapiens (human): SLC25A13, SLC25A12
  Mus musculus (house mouse): Slc25a13, Slc25a12
  Drosophila melanogaster (fruit fly): aralar1
  Caenorhabditis elegans (nematode): K02F3.2
  Saccharomyces cerevisiae (budding yeast): AGC1
  Rattus norvegicus (rat): Slc25a12, Slc25a13
  Danio rerio (zebrafish): slc25a13, slc25a12

Cross-references
  GO: 0015183 0005313
  TC: 2.A.29.14.1 2.A.29.14.2 2.A.29.14.4

References
  Palmieri L et al. Citrin and aralar1 are Ca(2+)-stimulated aspartate/glutamate transporters in mitochondria. EMBO J 20:5060-9 (2001) doi:10.1093/emboj/20.18.5060
